Source: MetaCyc pathway diagram

Processes:
1. SAM + uroporphyrinogen-III => H+ + precorrin-1 + SAH
   catalysed by: CysG; CorA; YKR069W; CobA (inhibited by uroporphyrinogen-III)
2. precorrin-1 + SAM => SAH + precorrin-2
   catalysed by: CysG; CorA; YKR069W; CobA (inhibited by SAH)
3. NAD+ + precorrin-2 => sirohydrochlorin + 2 H+ + NADH
   catalysed by: SirC; MET8; CysG
4. sirohydrochlorin + Ni2+ => Ni-sirohydrochlorin + 2 H+
5. 2 gln + 2 H2O + Ni-sirohydrochlorin + 2 ATP => Ni-sirohydrochlorin a,c-diamide + 2 glu + 2 H+ + 2 ADP + 2 phosphate
   catalysed by: CfbB
6. Ni-sirohydrochlorin a,c-diamide + 3 A(H2) + ATP + H2O => ADP + 3 A + 15,173-seco-F430-173-acid + phosphate
   catalysed by: Ni-sirohydrochlorin a,c-diamide reductive cyclase (CfbD, CfbC)
7. 15,173-seco-F430-173-acid + ATP => phosphate + ADP + oxidized coenzyme F430
   catalysed by: CfbE

Pathway name: factor 430 biosynthesis

Identifier: PWY-5196
